Pathway: thiamine diphosphate biosynthesis
Organism: Acinetobacter baumannii (strain IS-123)

Class: Cofactor biosynthesis

Member: Hydroxylmethylpyrimidine kinase, gene ACINIS123_0279, UniProt A0A0J9X285, EC 2.7.1.49
  4-amino-5-hydroxymethyl-2-methylpyrimidine + ATP => 4-amino-2-methyl-5-(phosphooxymethyl)pyrimidine + ADP + H(+) [RHEA:23096] PMID:38306231
  Regulation: Inhibited by pyridoxal phosphate at high micromolar concentrations.
  Function: Catalyzes the phosphorylation of hydroxymethylpyrimidine (HMP) to hydroxymethylpyrimidine phosphate (HMP-P) (PubMed:38306231). Unlike other HMPKs, it cannot catalyze the phosphorylation of HMP-P to generate the diphosphate HMP-PP (PubMed:38306231). Shows no activity with pyridoxal, pyridoxamine or pyridoxine (PubMed:38306231). Does not show phosphatase activity (PubMed:38306231).
  Evidence for the pathway: curator inference
